a (3R)-3-hydroxy-5-methylhexanoyl-[acp] (cpd48526) in ModelSEED biochemistry

formula C21H38N3O10PR2S, charge 0; SMILES *[NH2+][C@@H](COP(=O)([O-])OCC(C)(C)[C@@H](O)C(=O)NCCC(=O)NCCSC(=O)C[C@H](O)CC(C)C)C(*)=O

Synonyms: a (3R)-3-hydroxy-5-methylhexanoyl-[acyl-carrier-protein]

MetaCyc 5-Methyl-3-Hydroxyhexanoyl-ACP

Consumed in:
- NADP + a (3R)-3-hydroxy-5-methylhexanoyl-[acp] <=> NADPH + H+ + a 5-methyl-3-oxohexanoyl-[acp] (rxn57567)
- a (3R)-3-hydroxy-5-methylhexanoyl-[acp] <=> H2O + a (2E)-5-methylhex-2-enoyl-[acp] (rxn57848)